Reaction: 1,2-Diacyl-sn-glycerol(18:1(9Z)/18:3(6Z,9Z,12Z)) (MNXM1091547) + ATP (MNXM3) = 1-9-octadecenoyl-2-6,9,12-octadecatrienoyl-sn-glycerol-3-phosphate (MNXM1093557) + ADP (MNXM40333)
Not balanced or not checked.

The same reaction in each source database:
- BiGG: ADP C10H12N5O10P2 + H+ + 1-9-octadecenoyl-2-6,9,12-octadecatrienoyl-sn-glycerol-3-phosphate = ATP C10H12N5O13P3 + 1,2-Diacyl-sn-glycerol(18:1(9Z)/18:3(6Z,9Z,12Z))

Names: Diacylglycerol kinase(18:1(9Z)/18:3(6Z,9Z,12Z))

Source identifiers: BiGG DAGK_OLE_GLNA_c
MetaNetX MNXR155637
